Organism: Salmonella enteritidis PT4 (strain P125109)

Member: Anaerobic nitric oxide reductase transcription regulator NorR, gene norR (SEN2680), UniProt B5QV88
  Function: Required for the expression of anaerobic nitric oxide (NO) reductase, acts as a transcriptional activator for at least the norVW operon. Activation also requires sigma-54.
  Evidence for the pathway: by sequence model
Member: Nitric oxide reductase FlRd-NAD(+) reductase, gene norW (SEN2682), UniProt B5QV90, EC 1.18.1.-
  2 reduced [nitric oxide reductase rubredoxin domain] + NAD(+) + H(+) = 2 oxidized [nitric oxide reductase rubredoxin domain] + NADH [RHEA:42960]
  Cofactors: FAD
  Location: Cytoplasm
  Function: One of at least two accessory proteins for anaerobic nitric oxide (NO) reductase. Reduces the rubredoxin moiety of NO reductase.
  Evidence for the pathway: by sequence model

Pathway: nitric oxide reduction (nitrogen metabolism) in Salmonella enteritidis PT4 (strain P125109).
